# Outer capsid protein VP4 (UniProt P11196, HMDBP14403); also called Hemagglutinin

Organism: Human rotavirus (SEROTYPE 2 / STRAIN DS1)
Specific function: Spike-forming protein that mediates virion attachment to the host epithelial cell receptors and plays a major role in cell penetration, determination of host range restriction and virulence. Rotavirus attachment and entry into the host cell probably involves multiple sequential contacts between the outer capsid proteins VP4 and VP7, and the cell receptors. It is subsequently lost, together with VP7, following virus entry into the host cell. Following entry into the host cell, low intracellular or intravesicular Ca(2+) concentration probably causes the calcium-stabilized VP7 trimers to dissociate from the virion. This step is probably necessary for the membrane-disrupting entry step and the release of VP4, which is locked onto the virion by VP7. During the virus exit from the host cell, VP4 seems to be required to target the newly formed virions to the host cell lipid rafts.Forms the spike 'foot' and 'body' and acts as a membrane permeabilization protein that mediates release of viral particles from endosomal compartments into the cytoplasm. During entry, the part of VP5* that protrudes from the virus folds back on itself and reorganizes from a local dimer to a trimer. This reorganization may be linked to membrane penetration by exposing VP5* hydrophobic region. In integrin-dependent strains, VP5* targets the integrin heterodimer ITGA2/ITGB1 for cell attachment.Forms the head of the spikes and mediates the recognition of specific host cell surface glycans. It is the viral hemagglutinin and an important target of neutralizing antibodies. In sialic acid-dependent strains, VP8* binds to host cell sialic acid, most probably a ganglioside, providing the initial contact. In some other strains, VP8* mediates the attachment to histo-blood group antigens (HBGAs) for viral entry.
Domains: Rota_VP4_MID (PF17477), VP4_helical (PF17478)

## Gene Ontology
Biological process: viral entry via permeabilization of inner membrane; permeabilization of host organelle membrane involved in viral entry into host cell; virion attachment to host cell
Cellular component: host cytoskeleton; host cell rough endoplasmic reticulum; host cell endoplasmic reticulum-Golgi intermediate compartment; viral outer capsid; host cell plasma membrane; membrane

## References
PMID 18786998, PMID 16575520, PMID 11907248, PMID 2839714, PMID 3018754, PMID 16415027